MNXR167453: reaction in the MetaNetX namespace

Reaction: 2-(9Z-octadecenoyl)-glycerol + (9Z)-octadecenoate + H(+) = 2,3-di-(9Z)-octadecenoyl-sn-glycerol + H2O
Mass and charge balanced.

The same reaction in each source database:
- Rhea 38383: 2,3-di-(9Z)-octadecenoyl-sn-glycerol + H2O = 2-(9Z-octadecenoyl)-glycerol + (9Z)-octadecenoate + H(+)
